A human disease entry

Genes
* GCNT2 (glucosaminyl (N-acetyl) transferase 2 (I blood group))

Pathways
* Glycosphingolipid biosynthesis - lacto and neolacto series (hsa00601)

This disease is Adult i phenotype.
KEGG disease H01013
Category: Hematologic disease

Adult i phenotype is a rare autosomal recessive condition that was found to be highly associated with congenital cataract. The I and i antigens are carbohydrate structures on glycoproteins and glycolipids on the cell surface of a variety of tissues and body fluids. Most adult red blood cells (RBCs) abundantly express I antigen. Conversion of the i antigen into an I structure takes place during the first 18 months after birth as a result of the expression of a specific transferase, I-branching GCNT2. Lack of this enzyme results in the adult i phenotype.

Classification
* Human diseases in ICD-11 classification > 03 Diseases of the blood or blood-forming organs > 3C0Y  Other specified diseases of the blood or blood-forming organs

Cross-references
* ICD-11: 3C0Y
* MeSH: D007048
* OMIM: 110800

References
* Yu LC and Lin M. Molecular genetics of the blood group I system and the regulation of I antigen expression during erythropoiesis and granulopoiesis. Curr Opin Hematol 18:421-6 (2011) doi:10.1097/MOH.0b013e32834baae9
* Pras E et al. A nonsense mutation in the glucosaminyl (N-acetyl) transferase 2 gene (GCNT2): association with autosomal recessive congenital cataracts. Invest Ophthalmol Vis Sci 45:1940-5 (2004) doi:10.1167/iovs.03-1117
